Organism: Homo sapiens
Modification: cleavage

Substrates and sites (the sources may list a subunit or partner of the modifying enzyme):
1. EIF2AK2: Asp251 [HPRD; PMID 11555640]
2. GAS2: Asp278 [HPRD; PMID 1056466, 10564664]
3. GOLGA3: Asp311 [HPRD; PMID 10791974]
4. MAX: Asp126 [HPRD; PMID 11535131]; Asp135 [HPRD; PMID 11535131]
5. MEF2D: Asp288 [HPRD; PMID 11904443]
6. NEDD4: Asp179 [HPRD; PMID 9593687]; Asp526 [HPRD; PMID 9593687]
7. PSEN1: Asp345 [HPRD, SIGNOR; PMID 10069390]
8. PSEN2: Asp326 [SIGNOR; PMID 10069390]; Asp328 [HPRD; PMID 10069390, 9219695, 9990034]; Asp329 [HPRD, SIGNOR; PMID 10069390, 9219695, 9990034]

Enzyme: CASP7
Protein name: Caspase-7